Caption: (A) Arabidopsis flavonoid pathway. (B) Maize flavonoid pathways. Adapted from . Naringenin (11) is at the intersection between the 3-hydroxyflavonoid and 3-deoxyflavonoid pathways. Unbroken arrows indicate single enzymatic conversions, and broken arrows indicate multiple enzymatic conversions. Flavan-3-ols afzelechin (17) and catechin (16) polymerize to form proanthocyanidins. 3-hydroxyflavonoids include flavonols kaempferol (12) and quercetin (13), and anthocyanins pelargonin 3-glucoside (19) and cyanidin 3-glycoside (20). 3-deoxyflavonoids include the flavan-4-ols apiforol (21) and luteoforol (22), the flavones apigenin (23) and luteolin (24), and the C-glycosyl flavones apimaysin (25) and maysin (26). Flavan-4-ols polymerize to form the red phlobaphene pigments. Unbroken arrows indicate single enzymatic conversions, and broken arrows indicate multiple enzymatic conversions. ANR, anthocyanidin reductase; ANS, anthocyanidin synthase; C3’H, p-coumaroyl ester 3’-hydroxylase; C4H, cinnamate 4-hydroxylase; CHI, chalcone isomerase; CHS, chalcone synthase; 4CL, 4-coumarate-CoA ligase; COMT, caffeic acid O-methyltransferase; DFR, dihydroflavonol 4-reductase; F2H, flavanone 2-hydroxylase; F3H, flavanone 3-hydroxylase; F3’H, flavonoid 3’-hydroxylase; FLS, flavonol synthase; FNR, flavanone 4-reductase; FNS, Type I flavone synthase; LAR, leucoanthocyanidin reductase; PAL, phenylalanine ammonia-lyase; UFGT, UDP-glucose flavonoid 3-O-glucosyltransferase.
Paper: Regulation of Plant Secondary Metabolism and Associated Specialized Cell Development by MYBs and bHLHs. William R. Chezem, et al. Phytochemistry. ;131:26-43. PMC5048601, F3
Pathway figure: Regulation of Plant Secondary Metabolism and Associated Specialized Cell Development by MYBs and bHLHs
